MNXR144502: Tetrahydrofolate:L-glutamate gamma-ligase (ADP-forming)

Reaction: tetrahydrofolyl-poly(glutamic acid) macromolecule + ADP + phosphate = (6S)-5,6,7,8-tetrahydrofolate + 2 H(+) + ATP + L-glutamate
Mass and charge balanced.
Compounds:
- tetrahydrofolyl-poly(glutamic acid) macromolecule (MNXM1103840; chebi:28624), C24H30N8O9, charge 0, SMILES NC1=NC2=C(NC(CNC3=CC=C(C(=O)NC(CCC(=O)NC(CCC(=O)O)C(=O)O)C(=O)O)C=C3)CN2)C(=O)N1
- ADP (MNXM40333; chebi:456216), C10H12N5O10P2, charge -3, SMILES NC1=NC=NC2=C1N=CN2[C@@H]1O[C@H](COP(=O)([O-])OP(=O)([O-])[O-])[C@@H](O)[C@H]1O
- phosphate (MNXM9; chebi:43474), HO4P, charge -2, SMILES [H]OP(=O)([O-])[O-]
- (6S)-5,6,7,8-tetrahydrofolate (MNXM1103936; chebi:57453), C19H21N7O6, charge -2, SMILES NC1=NC2=C(N[C@@H](CNC3=CC=C(C(=O)N[C@@H](CCC(=O)[O-])C(=O)[O-])C=C3)CN2)C(=O)N1
- H(+) (MNXM1; mnx:PROTON), H, charge 1, SMILES [H+]
- ATP (MNXM3; chebi:30616), C10H12N5O13P3, charge -4, SMILES NC1=NC=NC2=C1N=CN2[C@@H]1O[C@H](COP(=O)([O-])OP(=O)([O-])OP(=O)([O-])[O-])[C@@H](O)[C@H]1O
- L-glutamate (MNXM741173; chebi:29985), C5H8NO4, charge -1, SMILES [NH3+][C@@H](CCC(=O)[O-])C(=O)[O-]
EC numbers: 6.3.2.17 (tetrahydrofolate synthase)

The same reaction in each source database:
- ModelSEED rxn00689 (Tetrahydrofolate:L-glutamate gamma-ligase (ADP-forming); Folylpolyglutamate synthase; R00942): ATP + L-Glutamate + Tetrahydrofolate = ADP + Phosphate + H+ + THF-L-glutamate
- ModelSEED rxn30129 (Folylpolyglutamate synthase; FOL3; Tetrahydrofolate:L-glutamate gamma-ligase (ADP-forming)): ATP + L-Glutamate + Tetrahydrofolate = ADP + Phosphate + H+ + THF-L-glutamate
